# primary_alcohol:NADP+ oxidoreductase
KEGG reaction R00625

Equation:
Primary alcohol + NADP+ <=> Aldehyde + NADPH + H+

Compounds:
  NADPH (C00005, C21H30N7O17P3)
  NADP+ (C00006, C21H29N7O17P3)
  Aldehyde (C00071, CHOR)
  H+ (C00080, H)
  Primary alcohol (C00226, CH3OR)

Substrate-product pairs:
  NADPH / NADP+ (RC00001)
  Aldehyde / Primary alcohol (RC00050)

Enzymes:
  alcohol dehydrogenase (NADP+) (EC 1.1.1.2)
  alcohol dehydrogenase [NAD(P)+] (EC 1.1.1.71)

Comment:
  general reaction
  NAD+ (ec 1.1.1.71, see R00623)
